MNXR183543: reaction in the MetaNetX namespace

Reaction: (Z)-3-(2,4-dihydroxyphenyl)-prop-2-enoate = 2',4'-Dihydroxycinnamic acid
Not balanced or not checked.
Compounds:
- (Z)-3-(2,4-dihydroxyphenyl)-prop-2-enoate (MNXM114431; metacycM:CPD-15147), C9H7O4, charge -1, SMILES O=C([O-])/C=C\C1=CC=C(O)C=C1O
- 2',4'-Dihydroxycinnamic acid (MNXM34165; chebi:81493), C8H7O2*, charge 0, SMILES [*]/C=C/C1=CC=C(O)C=C1O
EC numbers: 5.2.-.-

The same reaction in each source database:
- ModelSEED rxn40558: 2',4'-Dihydroxycinnamic acid = (Z)-2,4-dihydroxycinnamate
